Loss of Function of TGFBR2 in Cancer

Organism: Homo sapiens
Source: Reactome R-HSA-3642278

Parent pathway: Signaling by TGF-beta Receptor Complex in Cancer
Contains the pathways:
- TGFBR2 MSI Frameshift Mutants in Cancer
- TGFBR2 Kinase Domain Mutants in Cancer

Loss-of-function of transforming growth factor-beta receptor II (TGFBR2) is most prevalent in colorectal cancer. Over 60% of colorectal cancers with microsatellite instability (MSI) harbor inactivating mutations in both alleles of TGFBR2, mostly 1 or 2 bp deletions in the 10 bp adenine repeat that codes for three lysine residues in the extracellular domain of TGFBR2. These small deletions result in a frameshift and a premature stop codon (Markowitz et al. 1995). TGFBR2 kinase domain (KD) mutations are found in ~20% of microsatellite stable (MSS) colorectal cancers and these are mostly missense mutations that results in substitution of conserved amino acids in the kinase domain (Grady et al. 1999), likely impairing the catalytic activity of TGFBR2 KD mutants. The silencing of TGFBR2 gene via promoter methylation has been reported in B-cell lymphoma (Chen et al. 2007). Knockout of murine Tgfbr2 in colonic epithelium promotes azoxymethane-induced colon cancer formation (Biswas et al. 2004) and increases the number of adenomas and adenocarcinomas in Apc+/- mice (Munoz et al. 2006).
PMID: 9927040, 17339425, 15256431, 7761852, 17047044

Participating genes (sub-pathways included) (3): TGFB1, TGFBR1, TGFBR2